Organism: Yersinia pestis

Member: Glycogen synthase, gene glgA (YPO3939), UniProt Q8ZA78, EC 2.4.1.21
  [(1->4)-alpha-D-glucosyl](n) + ADP-alpha-D-glucose = [(1->4)-alpha-D-glucosyl](n+1) + ADP + H(+) [RHEA:18189]
  Function: Synthesizes alpha-1,4-glucan chains using ADP-glucose.
  Evidence for the pathway: by sequence model
Member: 1,4-alpha-glucan branching enzyme GlgB, gene glgB (YPO3942), UniProt Q8ZA75, EC 2.4.1.18
  Transfers a segment of a (1->4)-alpha-D-glucan chain to a primary hydroxy group in a similar glucan chain.
  Function: Catalyzes the formation of the alpha-1,6-glucosidic linkages in glycogen by scission of a 1,4-alpha-linked oligosaccharide from growing alpha-1,4-glucan chains and the subsequent attachment of the oligosaccharide to the alpha-1,6 position.
  Evidence for the pathway: by sequence model
Member: Glucose-1-phosphate adenylyltransferase, gene glgC (YPO3940), UniProt Q8ZA77, EC 2.7.7.27
  alpha-D-glucose 1-phosphate + ATP + H(+) = ADP-alpha-D-glucose + diphosphate [RHEA:12120]
  Function: Involved in the biosynthesis of ADP-glucose, a building block required for the elongation reactions to produce glycogen. Catalyzes the reaction between ATP and alpha-D-glucose 1-phosphate (G1P) to produce pyrophosphate and ADP-Glc.
  Evidence for the pathway: by sequence model

Pathway: glycogen biosynthesis (glycan biosynthesis) in Yersinia pestis.
